# Dusigitumab Drug Metabolism (SMP0129043)

Organism: Homo sapiens
Category: Metabolite Pathway / Metabolic

## Compounds and other labels in the diagram
Amino acids; Protein